Pathway: GMP biosynthesis
Organism: Chlamydia muridarum (strain MoPn / Nigg)

Class: Purine metabolism

Sub-pathway: GMP from XMP (L-Gln route)
Step 1 of 1: GMP synthase [glutamine-hydrolyzing], gene guaA (TC_0442), UniProt Q9PKM3, EC 6.3.5.2
  XMP + L-glutamine + ATP + H2O = GMP + L-glutamate + AMP + diphosphate + 2 H(+) [RHEA:11680]
  Function: Catalyzes the synthesis of GMP from XMP.
